Regulog: PdxR - Comamonadaceae
Species: Comamonadaceae
Database: RegPrecise 3
Biological process: Pyridoxine/pyridoxal homeostasis
Regulator family: GntR/MocR
Regulator type: Transcription factor
Genomes: Delftia acidovorans SPH-1 (4 genes); Comamonas testosteroni KF-1 (2 genes)
Most common sites: AAGTGGTCTG-(13)-AAGTGTATGG-(6)-CAGTCCACTT, AATTGGTCTG-(13)-AAGTGGCGGG-(6)-CAGTCCATTT

Regulated gene orthologs, most conserved first:
- PF03594 (Putative pyridoxine transport protein): 2 of 2 genomes (Daci_3710, CtesDRAFT_4061)
- PF01168 (PLP-binding protein involved in PLP homeostasis): 2 of 2 genomes (Daci_3709, CtesDRAFT_4062)
- PF00202 (Pyridoxal phosphate-dependent transferase): 1 of 2 genomes (Daci_3708)
- glyA (Serine hydroxymethyltransferase (EC 2.1.2.1)): 1 of 2 genomes (Daci_3707)
